methanandamide
Rattus norvegicus, Comparative Toxicogenomics Database, MeSH C088155

Methanandamide results in decreased phosphorylation of protein:
- Akt1, Mapk1, Mapk3 (PMID 31199905)

Methanandamide results in decreased expression of protein:
- Lhb, Prl (PMID 9825732)
- Cnr1 (PMID 31199905)

Methanandamide results in decreased expression of mRNA:
- Cnr1 (PMID 31199905)

Methanandamide results in increased expression of mRNA:
- Penk (PMID 9645967)

Methanandamide affects the expression of mRNA:
- Thy1 (PMID 17591864)

Interactions in context:
- CNR1 protein affects the reaction [methanandamide results in increased phosphorylation of and results in increased activity of MAPK1 protein] (PMID 12734338)
- CNR1 protein affects the reaction [methanandamide results in increased phosphorylation of and results in increased activity of MAPK3 protein] (PMID 12734338)
- methanandamide results in increased phosphorylation of and results in increased activity of MAPK1 protein (PMID 12734338)
- methanandamide results in increased phosphorylation of and results in increased activity of MAPK3 protein (PMID 12734338)
- capsazepine inhibits the reaction [methanandamide affects the expression of THY1 mRNA] (PMID 17591864)
- Rimonabant inhibits the reaction [methanandamide affects the expression of THY1 mRNA] (PMID 17591864)
